ITPA (Homo sapiens): relations recorded in Recon X
Pathway Commons derived these pairs by rule from the database's reactions. Any PMIDs belong to those reactions, and may not test the pair.

ITPA catalyses a step that follows the step catalysed by ABTB2 [PMID 1657986, 10727395, 12054464]; ACOX1 [PMID 1735445, 1988962, 2355017, 6361812, 7892212, 8973539 and 2 more]; ACOX3 [PMID 1735445, 1988962, 2355017, 6361812, 7892212, 8973539 and 2 more]; ACSL1 [PMID 1735445, 1988962, 2355017, 6361812, 7892212, 9784915 and 3 more]; ACSL3 [PMID 1735445, 1988962, 2355017, 6361812, 7892212, 9784915 and 3 more]; ACSL4 [PMID 1735445, 1988962, 2355017, 6361812, 7892212, 9784915 and 3 more]; ACSL5 [PMID 1735445, 1988962, 2355017, 6361812, 7892212, 9784915 and 3 more]; AGXT [PMID 1703535, 7449128, 9038835, 9783918, 9927705, 12042361 and 1 more]; ALDH1A3 [PMID 10727395, 11078702]; ALDH3A1 [PMID 10727395, 11078702]; ALDH3B1 [PMID 10727395, 11078702]; ALDH3B2 [PMID 10727395, 11078702]; ALDOB [PMID 1735445, 1988962, 2355017, 6361812, 7892212]; ALDOC [PMID 1735445, 1988962, 2355017, 6361812, 7892212]; AOX1 [PMID 131802, 1810251, 11278832]; AQP8 [PMID 10727395, 15749715]; CA1 [PMID 7574487, 10727395, 11101628, 11172051, 11676494, 14600151]; CA12 [PMID 7574487, 10727395, 11101628, 11172051, 11676494, 14600151]; CA13 [PMID 7574487, 10727395, 11101628, 11172051, 11676494, 14600151]; CA2 [PMID 7574487, 10727395, 11101628, 11172051, 11676494, 14600151]; CA3 [PMID 7574487, 10727395, 11101628, 11172051, 11676494, 14600151]; CA4 [PMID 7574487, 10727395, 11101628, 11172051, 11676494, 14600151]; CA7 [PMID 7574487, 10727395, 11101628, 11172051, 11676494, 14600151]; CA9 [PMID 7574487, 10727395, 11101628, 11172051, 11676494, 14600151]; CAT [PMID 1657986, 10727395, 12054464].
ITPA catalyses a step that follows the step catalysed by CRAT [PMID 1735445, 1988962, 2355017, 6361812, 7654220, 7829107 and 2 more]; CROT [PMID 2005, 1735445, 1988962, 2355017, 6361812, 7829107 and 5 more]; DAO [PMID 7449128, 9153402, 9927705, 12042361, 17045662]; HADH [PMID 10727395]; HSD17B10 [PMID 10727395]; HSD17B4 [PMID 10727395]; NADK [PMID 10727395]; NME1 [PMID 7050910, 8626464, 9924799, 10727395, 11278832, 12606760 and 3 more]; NME2 [PMID 7050910, 8626464, 9924799, 10727395, 11278832, 12606760 and 3 more]; NME3 [PMID 7050910, 10727395, 11278832]; NME6 [PMID 7050910, 10727395, 11278832]; PPA1 [PMID 10542310, 10727395, 15533045]; SLC16A7 [PMID 7449128, 9786900, 9927705, 12042361, 12705896, 12739169 and 1 more]; SLC27A2 [PMID 1735445, 1988962, 2355017, 6361812, 7892212, 9784915 and 3 more]; SLC5A1 [PMID 2490366, 8063771, 10727395, 11024018, 11034615, 12748858]; TUBA8 [PMID 10727395].
ITPA catalyses a step that precedes the step catalysed by ACAA1 [PMID 1679347, 1735445, 1988962, 2355017, 3821403, 6361812 and 31 more]; ACOT4 [PMID 1735445, 1988962, 2355017, 6361812, 7892212, 9153233 and 9 more]; ACOT8 [PMID 1121274, 1735445, 1988962, 2355017, 3746130, 6361812 and 13 more]; ACOX1 [PMID 1735445, 1988962, 2355017, 3821403, 6361812, 7876265 and 13 more]; ACOX3 [PMID 1679347, 1735445, 1988962, 2355017, 6361812, 7487879 and 5 more]; ACSL1 [PMID 1735445, 1988962, 2355017, 6361812, 7892212, 9784915 and 5 more]; ACSL3 [PMID 1735445, 1988962, 2355017, 6361812, 7892212, 9784915 and 5 more]; ACSL4 [PMID 1735445, 1988962, 2355017, 6361812, 7892212, 9784915 and 5 more]; ACSL5 [PMID 1735445, 1988962, 2355017, 6361812, 7892212, 9784915 and 5 more]; ADSS2 [PMID 1592113, 11278832, 15786719, 20081199]; AGXT [PMID 7449128, 9783918, 9927705, 10960483, 12042361, 17045662]; AKR1A1 [PMID 11278832, 12009299, 12669231]; AKR1B1 [PMID 11278832, 12009299, 12669231]; ALDH1A3 [PMID 10727395, 11078702]; ALDH3A1 [PMID 10727395, 11078702]; ALDH3B1 [PMID 10727395, 11078702]; ALDH3B2 [PMID 10727395, 11078702]; ALDOB [PMID 1735445, 1988962, 2355017, 6361812, 7892212]; ALDOC [PMID 1735445, 1988962, 2355017, 6361812, 7892212]; AQP8 [PMID 10727395, 15749715]; ATIC [PMID 9378707, 11278832, 11948179, 14966129]; ATP6V0A1 [PMID 10224039, 10727395, 12628346]; ATP6V0A2 [PMID 10224039, 10727395, 12628346]; ATP6V0A4 [PMID 10224039, 10727395, 12628346]; ATP6V0B [PMID 10224039, 10727395, 12628346].
ITPA catalyses a step that precedes the step catalysed by ATP6V0C [PMID 10224039, 10727395, 12628346]; ATP6V0D1 [PMID 10224039, 10727395, 12628346]; ATP6V0D2 [PMID 10224039, 10727395, 12628346]; ATP6V0E1 [PMID 10224039, 10727395, 12628346]; ATP6V1A [PMID 10224039, 10727395, 12628346]; ATP6V1B1 [PMID 10224039, 10727395, 12628346]; ATP6V1B2 [PMID 10224039, 10727395, 12628346]; ATP6V1C1 [PMID 10224039, 10727395, 12628346]; ATP6V1C2 [PMID 10224039, 10727395, 12628346]; ATP6V1D [PMID 10224039, 10727395, 12628346]; ATP6V1E1 [PMID 10224039, 10727395, 12628346]; ATP6V1E2 [PMID 10224039, 10727395, 12628346]; ATP6V1F [PMID 10224039, 10727395, 12628346]; ATP6V1G1 [PMID 10224039, 10727395, 12628346]; ATP6V1G2 [PMID 10224039, 10727395, 12628346]; ATP6V1G3 [PMID 10224039, 10727395, 12628346]; ATP6V1H [PMID 10224039, 10727395, 12628346]; BAAT [PMID 1735445, 1988962, 2355017, 6361812, 7892212, 9153233 and 11 more]; CA1 [PMID 7574487, 10727395, 11101628, 11172051, 11676494, 14600151]; CA12 [PMID 7574487, 10727395, 11101628, 11172051, 11676494, 14600151]; CA13 [PMID 7574487, 10727395, 11101628, 11172051, 11676494, 14600151]; CA2 [PMID 7574487, 10727395, 11101628, 11172051, 11676494, 14600151]; CA3 [PMID 7574487, 10727395, 11101628, 11172051, 11676494, 14600151]; CA4 [PMID 7574487, 10727395, 11101628, 11172051, 11676494, 14600151]; CA7 [PMID 7574487, 10727395, 11101628, 11172051, 11676494, 14600151].
ITPA catalyses a step that precedes the step catalysed by CA9 [PMID 7574487, 10727395, 11101628, 11172051, 11676494, 14600151]; CRAT [PMID 1735445, 1988962, 2355017, 6361812, 7654220, 7829107 and 2 more]; CROT [PMID 2005, 1735445, 1988962, 2355017, 6361812, 7829107 and 5 more]; DUOX1 [PMID 10727395, 15677770, 15972824]; DUOX2 [PMID 10727395, 15677770, 15972824]; EHHADH [PMID 1679347, 1735445, 1988962, 2355017, 6361812, 7487879 and 5 more]; GMPS [PMID 7706277, 8089153, 11278832, 20081199]; GNE [PMID 4310599, 10727395, 11278832]; GUCY1A1 [PMID 1352257, 7601467, 7761400, 7777544, 7954658, 8838319 and 9 more]; GUCY1A2 [PMID 1352257, 7601467, 7761400, 7777544, 7954658, 8838319 and 9 more]; GUCY1B1 [PMID 1352257, 7601467, 7761400, 7777544, 7954658, 8838319 and 9 more]; GUCY1B2 [PMID 1352257, 7601467, 7761400, 7777544, 7954658, 8838319 and 9 more]; GUCY2C [PMID 1352257, 7601467, 7761400, 7777544, 7954658, 8838319 and 9 more]; GUCY2D [PMID 1352257, 7601467, 7761400, 7777544, 7954658, 8838319 and 9 more]; GUCY2F [PMID 1352257, 7601467, 7761400, 7777544, 7954658, 8838319 and 9 more]; HADH [PMID 10727395]; HSD17B10 [PMID 10727395]; HSD17B4 [PMID 1679347, 1735445, 1988962, 2355017, 3821403, 6361812 and 21 more]; IMPDH1 [PMID 7903306, 11278832, 16464785, 20081199]; IMPDH2 [PMID 7903306, 11278832, 16464785, 20081199]; NME1 [PMID 10727395]; NME2 [PMID 10727395]; NME3 [PMID 10727395]; NME6 [PMID 10727395]; NPR1 [PMID 1352257, 7601467, 7761400, 7777544, 7954658, 8838319 and 9 more].
ITPA catalyses a step that precedes the step catalysed by NT5C [PMID 10899995, 11278832]; NT5C2 [PMID 1383219, 2159925, 2549385, 2848805, 11133996, 11278832 and 8 more]; SCP2 [PMID 1703300, 1735445, 1988962, 2355017, 6361812, 7892212 and 1 more]; SLC16A7 [PMID 7449128, 9786900, 9927705, 12042361, 12705896, 12739169 and 1 more]; SLC25A14 [PMID 10727395, 14598172]; SLC25A27 [PMID 10727395, 14598172]; SLC27A2 [PMID 1735445, 1988962, 2355017, 6361812, 7892212, 9784915 and 7 more]; SLC5A1 [PMID 2490366, 8063771, 10727395, 11024018, 11034615, 12748858]; TCIRG1 [PMID 10224039, 10727395, 12628346]; TUBA8 [PMID 1735445, 1988962, 2355017, 3821403, 6361812, 7876265 and 15 more]; UCP1 [PMID 10727395, 14598172]; UCP2 [PMID 10727395, 14598172].
ITPA controls consumption of (R)-carnitine [PMID 1735445, 1988962, 2355017, 6361812, 7892212]; (S)-lactate [PMID 7449128, 9927705, 12042361, 17045662]; GTP(4-) [PMID 10727395]; ITP(3-) [PMID 11278832]; XTP [PMID 11278832]; dITP(4-) [PMID 11278832, 20081199]; formamidopyrimidine nucleoside triphosphate [PMID 10727395]; proton [PMID 10727395]; pyruvate [PMID 7449128, 9927705, 12042361, 17045662]; water [PMID 10727395].
ITPA controls production of (S)-lactate [PMID 7449128, 9927705, 12042361, 17045662]; 2'-deoxyinosine 5'-phosphate(2-) [PMID 11278832, 20081199]; 5'-xanthylate(2-) [PMID 11278832, 20081199]; GTP(4-) [PMID 10727395]; IMP(2-) [PMID 11278832, 20081199]; coenzyme A(4-) [PMID 1735445, 1988962, 2355017, 6361812, 7892212]; formamidopyrimidine nucleoside triphosphate [PMID 10727395]; proton [PMID 10727395]; pyruvate [PMID 7449128, 9927705, 12042361, 17045662]; water [PMID 10727395].